EC 3.5.2.6: beta-lactamase (BRENDA) (part 17 of 44)
Reaction: A beta-lactam + H2O = a substituted beta-amino acid

Ki:
- Ki for (2R,3E)-2-([amino(phenyl)acetyl]amino)-3-[(1,2-dihydroxy-3-mercaptoprop-1-en-1-yl)imino]propanoic acid is less than 40 nM; Bacillus cereus [Badarau 2005]
- Ki for diverse mutants of beta-lactamase inhibitor protein BLIP, overview; Serratia marcescens, Bacillus anthracis, Klebsiella pneumoniae, Escherichia coli [Zhang 2004]
- inhibition kinetic analysis, overview; Escherichia coli [Papp-Wallace 2014]
- inhibition kinetics; Escherichia coli, Acinetobacter baumannii [Che 2014]
- inhibition kinetics and mechanism, modeling, overview; Mycobacterium tuberculosis [Xu 2012]
- kinetics of BlaMab inhibition by avibactam., overview; Mycobacteroides abscessus [Dubee 2015]
- 0.0000005 mM for beta-lactamase inhibitor protein (wild-type inhibitor protein, pH 7.5, 25°C); Escherichia coli [Zhang 2004]
- 0.000001 mM for 3-[(2R)-2-(dihydroxyboranyl)-2-[[(thiophen-2-ylmethyl)sulfonyl]amino]ethyl]benzoic acid (pH 6.5, 22°C); Escherichia coli [Eidam 2010]
- 0.0000024 mM for beta-lactamase inhibitor protein (wild-type inhibitor protein, pH 7.5, 25°C); Serratia marcescens [Zhang 2004]
- 0.0000025 mM for beta-lactamase inhibitor protein (wild-type inhibitor protein, pH 7.5, 25°C); Bacillus anthracis [Zhang 2004]
- 0.000013 mM for cefuroxime (versus cephalothin, pH 7.5, 25°C); Enterobacter cloacae [Kumar 2004]
- 0.000018 mM for tazobactam (TEM-149 wild-type, pH 7.0, 25°C); Klebsiella aerogenes [Perilli 2008]
- 0.000025 mM for 4-([[(dihydroxyboranyl)methyl]sulfamoyl]methyl)benzoic acid (pH 6.5, 22°C); Escherichia coli [Eidam 2010]
- 0.000026 mM for tazobactam (TEM-149T182M mutant, pH 7.0, 25°C); Klebsiella aerogenes [Perilli 2008]
- 0.000027 mM for cefotaxime (versus cephalothin, pH 7.5, 25°C); Enterobacter cloacae [Kumar 2004]
- 0.00003 mM for penem 1 (pH 7.2, temperature not specified in the publication, recombinant enzyme); Acinetobacter baumannii [Che 2014]
- 0.000033 mM for ([[(2-ethoxynaphthalen-1-yl)carbonyl]amino]methyl)boronic acid (pH 6.5, 22°C); Escherichia coli [Eidam 2010]
- 0.00004 mM for aztreonam (pH 74, temperature not specified in the publication); Escherichia coli [Papp-Wallace 2014]
- 0.00005 mM for penem 1 (pH 7.2, temperature not specified in the publication, recombinant enzyme); Escherichia coli [Che 2014]
- 0.00007 mM for ([(benzylsulfonyl)amino]methyl)boronic acid (pH 6.5, 22°C); Escherichia coli [Eidam 2010]
- 0.000073 mM for 2-[[5-(2-hydroxyphenyl)-4H-1,2,4-triazol-3-yl]sulfanyl]-N-phenylacetamide (pH and temperature not specified in the publication); Stenotrophomonas maltophilia [Zhang 2014]
- 0.00011 mM for clavulanic acid (TEM-149T182M mutant, pH 7.0, 25°C); Klebsiella aerogenes [Perilli 2008]
- 0.00014 mM for dansyl-C4SH (at 30°C); Serratia marcescens [Kurosaki 2006]
- 0.00015 mM for penem 3 (pH 7.2, temperature not specified in the publication, recombinant enzyme); Acinetobacter baumannii [Che 2014]
- 0.00015 mM for Sulbactam (TEM-149T182M mutant, pH 7.0, 25°C); Klebsiella aerogenes [Perilli 2008]
- 0.00016 mM for dansyl-C6SH (at 30°C); Serratia marcescens [Kurosaki 2006]
- 0.00021 mM for Sulbactam (TEM-149 wild-type, pH 7.0, 25°C); Klebsiella aerogenes [Perilli 2008]
- 0.00022 mM for rac-2-omega-phenylpropyl-3-mercaptopropionic acid; Pseudomonas aeruginosa [Yamaguchi 2007]
- 0.00023 mM for N-phenyl-2-[[5-(pyridin-4-yl)-1,3,4-oxadiazol-2-yl]sulfanyl]acetamide (pH and temperature not specified in the publication); Aeromonas veronii [Zhang 2014]
- 0.00025 mM for N-(1,3-benzothiazol-2-yl)-2-[[5-(2-hydroxyphenyl)-4H-1,2,4-triazol-3-yl]sulfanyl]acetamide (pH and temperature not specified in the publication); Stenotrophomonas maltophilia [Zhang 2014]
- 0.00025 mM for N-phenyl-2-[[5-(pyridin-4-yl)-4H-1,2,4-triazol-3-yl]sulfanyl]acetamide (pH and temperature not specified in the publication); Stenotrophomonas maltophilia [Zhang 2014]
- 0.00026 mM for clavulanic acid (TEM-149 wild-type, pH 7.0, 25°C); Klebsiella aerogenes [Perilli 2008]
- 0.00027 mM for meropenem (pH 74, temperature not specified in the publication); Escherichia coli [Papp-Wallace 2014]
- 0.00028 mM for dansyl-C5SH (at 30°C); Serratia marcescens [Kurosaki 2006]
- 0.00028 mM for ertapenem (pH 74, temperature not specified in the publication); Escherichia coli [Papp-Wallace 2014]
- 0.0003 mM for 2-[[5-(2-hydroxyphenyl)-4H-1,2,4-triazol-3-yl]sulfanyl]-N-phenylacetamide (pH and temperature not specified in the publication); Bacteroides fragilis [Zhang 2014]
- 0.00032 mM for phosphate (mutant enzyme D120A); Serratia marcescens [Yamaguchi 2005]
- 0.00033 mM for N-(1,3-benzothiazol-2-yl)-2-[[5-(pyridin-4-yl)-1,3,4-thiadiazol-2-yl]sulfanyl]acetamide (pH and temperature not specified in the publication); Stenotrophomonas maltophilia [Zhang 2014]
- 0.00034 mM for 2-[[5-(2-hydroxyphenyl)-1,3,4-oxadiazol-2-yl]sulfanyl]-N-phenylacetamide (pH and temperature not specified in the publication); Stenotrophomonas maltophilia [Zhang 2014]
- 0.00034 mM for N-(1,3-benzothiazol-2-yl)-2-[[5-(pyridin-4-yl)-4H-1,2,4-triazol-3-yl]sulfanyl]acetamide (pH and temperature not specified in the publication); Stenotrophomonas maltophilia [Zhang 2014]
- 0.00035 mM for N-(1,3-benzothiazol-2-yl)-2-[[5-(2-hydroxyphenyl)-4H-1,2,4-triazol-3-yl]sulfanyl]acetamide (pH and temperature not specified in the publication); Aeromonas veronii [Zhang 2014]
- 0.00038 mM for N-phenyl-2-[[5-(pyridin-4-yl)-1,3,4-thiadiazol-2-yl]sulfanyl]acetamide (pH and temperature not specified in the publication); Stenotrophomonas maltophilia [Zhang 2014]
- 0.00038 mM for penem 3 (pH 7.2, temperature not specified in the publication, recombinant enzyme); Escherichia coli [Che 2014]
- 0.00039 mM for N-phenyl-2-[[5-(pyridin-4-yl)-1,3,4-thiadiazol-2-yl]sulfanyl]acetamide (pH and temperature not specified in the publication); Stenotrophomonas maltophilia [Zhang 2014]
- 0.00042 mM for N-phenyl-2-[[5-(pyridin-4-yl)-4H-1,2,4-triazol-3-yl]sulfanyl]acetamide (pH and temperature not specified in the publication); Aeromonas veronii [Zhang 2014]
- 0.00043 mM for 2-[[5-(2-hydroxyphenyl)-4H-1,2,4-triazol-3-yl]sulfanyl]-N-phenylacetamide (pH and temperature not specified in the publication); Aeromonas veronii [Zhang 2014]
- 0.00043 mM for 3-[(2R)-2-[(benzylsulfonyl)amino]-2-(dihydroxyboranyl)ethyl]benzoic acid (pH 6.5, 22°C); Escherichia coli [Eidam 2010]
- 0.00043 mM for N-phenyl-2-[[5-(pyridin-4-yl)-1,3,4-oxadiazol-2-yl]sulfanyl]acetamide (pH and temperature not specified in the publication); Stenotrophomonas maltophilia [Zhang 2014]
- 0.00043 mM for vanadate/3-phenylcatechol complex (most effective, pH 7.0, 25°C); Enterobacter cloacae [Adediran 2008]
- 0.00048 mM for vanadate/4-nitrobenzohydroxamic acid complex (pH 7.5, 25°C); Enterobacter cloacae [Bell 2002]
- 0.00051 mM for 2-[[5-(2-hydroxyphenyl)-1,3,4-thiadiazol-2-yl]sulfanyl]-N-phenylacetamide (pH and temperature not specified in the publication); Stenotrophomonas maltophilia [Zhang 2014]
- 0.00051 mM for N-phenyl-2-[[5-(pyridin-4-yl)-1,3,4-oxadiazol-2-yl]sulfanyl]acetamide (pH and temperature not specified in the publication); Stenotrophomonas maltophilia [Zhang 2014]
- 0.00051 mM for vanadate/4-nitrobenzene-1,2-diol complex (pH 7.0, 25°C); Enterobacter cloacae [Adediran 2008]
- 0.00054 mM for N-phenyl-2-[[5-(pyridin-4-yl)-4H-1,2,4-triazol-3-yl]sulfanyl]acetamide (pH and temperature not specified in the publication); Stenotrophomonas maltophilia [Zhang 2014]
- 0.00058 mM for vanadate/naphthalene-2,3-diol complex (pH 7.0, 25°C); Enterobacter cloacae [Adediran 2008]
- 0.0006 mM for 2-[[5-(2-hydroxyphenyl)-1,3,4-oxadiazol-2-yl]sulfanyl]-N-phenylacetamide (pH and temperature not specified in the publication); Aeromonas veronii [Zhang 2014]
- 0.00064 mM for 2-[[5-(2-hydroxyphenyl)-1,3,4-thiadiazol-2-yl]sulfanyl]-N-phenylacetamide (pH and temperature not specified in the publication); Aeromonas veronii [Zhang 2014]
- 0.00065 mM for N-(1,3-benzothiazol-2-yl)-2-[[5-(2-hydroxyphenyl)-1,3,4-oxadiazol-2-yl]sulfanyl]acetamide (pH and temperature not specified in the publication); Stenotrophomonas maltophilia [Zhang 2014]
- 0.00065 mM for vanadate/2,3-dihydroxynaphthalene-1,4-dione complex (pH 7.0, 25°C); Enterobacter cloacae [Adediran 2008]
- 0.0007 mM for BAL30072 (pH 74, temperature not specified in the publication); Escherichia coli [Papp-Wallace 2014]
- 0.0007 mM for JDB/LN-1-255 (pH and temperature not specified in the publication); Acinetobacter sp. [Drawz 2010]
- 0.0007 mM for JDB/LN-1-255 (pH and temperature not specified in the publication, OXA-1 beta-lactamase); plasmid RGN238 [Drawz 2010]
- 0.00075 mM for N-(1,3-benzothiazol-2-yl)-2-[[5-(pyridin-4-yl)-4H-1,2,4-triazol-3-yl]sulfanyl]acetamide (pH and temperature not specified in the publication); Aeromonas veronii [Zhang 2014]
- 0.00081 mM for N-(1,3-benzothiazol-2-yl)-2-[[5-(2-hydroxyphenyl)-1,3,4-thiadiazol-2-yl]sulfanyl]acetamide (pH and temperature not specified in the publication); Aeromonas veronii [Zhang 2014]
- 0.00082 mM for N-(1,3-benzothiazol-2-yl)-2-[[5-(pyridin-4-yl)-1,3,4-oxadiazol-2-yl]sulfanyl]acetamide (pH and temperature not specified in the publication); Stenotrophomonas maltophilia [Zhang 2014]
- 0.00086 mM for N-(1,3-benzothiazol-2-yl)-2-[[5-(pyridin-3-yl)-4H-1,2,4-triazol-3-yl]sulfanyl]acetamide (pH and temperature not specified in the publication); Stenotrophomonas maltophilia [Zhang 2014]
- 0.00086 mM for vanadate/naphthalene-1,2-diol complex (pH 7.0, 25°C); Enterobacter cloacae [Adediran 2008]
- 0.0009 mM for vanadate/biphenyl-3,4-diol complex (pH 7.0, 25°C); Enterobacter cloacae [Adediran 2008]
- 0.001 mM for N-(1,3-benzothiazol-2-yl)-2-[[5-(pyridin-3-yl)-1,3,4-oxadiazol-2-yl]sulfanyl]acetamide (pH and temperature not specified in the publication); Stenotrophomonas maltophilia [Zhang 2014]
- 0.0011 mM for beta-lactamase inhibitor protein (wild-type inhibitor protein, pH 7.5, 25°C); Klebsiella pneumoniae [Zhang 2004]
- 0.0011 mM for dansyl-C2SH (at 30°C); Serratia marcescens [Kurosaki 2006]
- 0.0011 mM for Imipenem (pH 74, temperature not specified in the publication); Escherichia coli [Papp-Wallace 2014]
- 0.0011 mM for N-(1,3-benzothiazol-2-yl)-2-[[5-(pyridin-4-yl)-1,3,4-oxadiazol-2-yl]sulfanyl]acetamide (pH and temperature not specified in the publication); Aeromonas veronii [Zhang 2014]
- 0.0011 mM for vanadate/biphenyl-3,4-diol complex (pH 7.0, 25°C); Escherichia coli [Adediran 2008]
- 0.00115 mM for vanadate/N-methylbenzohydroxamic acid complex (pH 7.5, 25°C); Enterobacter cloacae [Bell 2002]
- 0.0012 mM for N-phenyl-2-[[5-(pyridin-4-yl)-1,3,4-thiadiazol-2-yl]sulfanyl]acetamide (pH and temperature not specified in the publication); Aeromonas veronii [Zhang 2014]
- 0.0012 mM for vanadate/methylhydroxamic acid complex (pH 7.5, 25°C); Enterobacter cloacae [Bell 2002]
- 0.0013 mM for dansyl-C3SH (at 30°C); Serratia marcescens [Kurosaki 2006]
- 0.0013 mM for N-phenyl-2-[[5-(pyridin-4-yl)-4H-1,2,4-triazol-3-yl]sulfanyl]acetamide (pH and temperature not specified in the publication); Aeromonas veronii [Zhang 2014]
- 0.0014 mM for JDB/ASR-II-292 (pH and temperature not specified in the publication); Acinetobacter sp. [Drawz 2010]
- 0.0014 mM for JDB/ASR-II-292 (pH and temperature not specified in the publication, OXA-1 beta-lactamase); plasmid RGN238 [Drawz 2010]
- 0.0014 mM for JDB/LN-1-255 (pH and temperature not specified in the publication, OXA-10 beta-lactamase); Pseudomonas aeruginosa [Drawz 2010]
- 0.0014 mM for N-(1,3-benzothiazol-2-yl)-2-[[5-(pyridin-3-yl)-1,3,4-thiadiazol-2-yl]sulfanyl]acetamide (pH and temperature not specified in the publication); Stenotrophomonas maltophilia [Zhang 2014]
- 0.0015 mM for vanadate/pyrocatechol complex (pH 7.0, 25°C); Escherichia coli [Adediran 2008]
- 0.0016 mM for vanadate/4-methoxybenzohydroxamic acid complex (pH 7.5, 25°C); Enterobacter cloacae [Bell 2002]
- 0.0018 mM for N-(1,3-benzothiazol-2-yl)-2-[[5-(2-hydroxyphenyl)-1,3,4-thiadiazol-2-yl]sulfanyl]acetamide (pH and temperature not specified in the publication); Stenotrophomonas maltophilia [Zhang 2014]
- 0.0019 mM for vanadate/3,4,5,6-tetrafluorobenzene-1,2-diol complex (pH 7.0, 25°C); Enterobacter cloacae [Adediran 2008]
- 0.0022 mM for 2-[[5-(2-hydroxyphenyl)-4H-1,2,4-triazol-3-yl]sulfanyl]-N-phenylacetamide (pH and temperature not specified in the publication); Aeromonas veronii [Zhang 2014]
- 0.0023 mM for doripenem (pH 74, temperature not specified in the publication); Escherichia coli [Papp-Wallace 2014]
- 0.0024 mM for clavulanate; Mycobacterium tuberculosis [Wang 2006]
- 0.0024 mM for clavulanic acid; Mycobacterium tuberculosis [Wang 2006]
- 0.0025 mM for bulgecin A (25°C, pH 7.0); Stenotrophomonas maltophilia [Simm 2005]
- 0.0027 mM for vanadate/pyrocatechol complex (pH 7.0, 25°C); Enterobacter cloacae [Adediran 2008]
- 0.003 mM for dipicolinic acid; Chryseobacterium indologenes [Perilli 2006]
- 0.003 mM for N-carbobenzoxy-D-cysteinyl-D-phenylalanine (pH 7.0, 30°C, 1.0 M NaCl, 0.002 mM Zn2+); Bacillus cereus [Bounaga 2001]
- 0.003 mM for vanadate/3-phenylcatechol complex (most effective, pH 7.0, 25°C); Escherichia coli [Adediran 2008]
- 0.0033 mM for 2-[[5-(2-hydroxyphenyl)-1,3,4-oxadiazol-2-yl]sulfanyl]-N-phenylacetamide (pH and temperature not specified in the publication); Aeromonas veronii [Zhang 2014]
- 0.00374 mM for (2Z)-2-(((E)-2-carboxy-2-[(2-thienylacetyl)amino]vinyl)imino)-3-mercaptobut-3-enoic acid; Bacillus cereus [Badarau 2005]
- 0.004 mM for JDB/ASR-II-292 (pH and temperature not specified in the publication, OXA-10 beta-lactamase); Pseudomonas aeruginosa [Drawz 2010]
- 0.0042 mM for meropenem (at 40?C in 50 mM HEPES buffer (pH 6.8)); Klebsiella pneumoniae [Kontou 2007]
- 0.0042 mM for vanadate/2-(3,4-dihydroxyphenyl)acetate complex (pH 7.0, 25°C); Enterobacter cloacae [Adediran 2008]
- 0.0043 mM for N-phenyl-2-[[5-(pyridin-4-yl)-4H-1,2,4-triazol-3-yl]sulfanyl]acetamide (pH and temperature not specified in the publication); Aeromonas veronii [Zhang 2014]
- 0.0045 mM for pyridine-2,4-dicarboxylic acid (wild type enzyme, in 20 mM sodium cacodylate buffer, pH 6.5); Aeromonas hydrophila [Horsfall 2007]
- 0.0053 mM for N-(1,3-benzothiazol-2-yl)-2-[[5-(pyridin-3-yl)-4H-1,2,4-triazol-3-yl]sulfanyl]acetamide (pH and temperature not specified in the publication); Aeromonas veronii [Zhang 2014]
- 0.0056 mM for N-(1,3-benzothiazol-2-yl)-2-[[5-(pyridin-4-yl)-4H-1,2,4-triazol-3-yl]sulfanyl]acetamide (pH and temperature not specified in the publication); Aeromonas veronii [Zhang 2014]
- 0.0057 mM for 2-picolinic acid (wild type enzyme, in 20 mM sodium cacodylate buffer, pH 6.5); Aeromonas hydrophila [Horsfall 2007]
- 0.0057 mM for vanadate/3,4-dihydroxybenzoate complex (pH 7.0, 25°C); Enterobacter cloacae [Adediran 2008]
- 0.006 mM for sodium biphenyl-4-ylmethyl [2-(biphenyl-4-yl)-2-oxoethyl]phosphonate (pH 7.5, 25°C); Escherichia coli [Perumal 2008]
- 0.006 mM for vanadate/benzylhydroxamic acid complex (pH 7.5, 25°C); Enterobacter cloacae [Bell 2002]
- 0.0061 mM for N,3-dihydroxy-5-[(4-hydroxyphenyl)carbonyl]benzamide; Fluoribacter gormanii [Lienard 2007]
- 0.0061 mM for N-(1,3-benzothiazol-2-yl)-2-[[5-(2-hydroxyphenyl)-1,3,4-oxadiazol-2-yl]sulfanyl]acetamide (pH and temperature not specified in the publication); Aeromonas veronii [Zhang 2014]
- 0.0063 mM for N-(1,3-benzothiazol-2-yl)-2-[[5-(2-hydroxyphenyl)-4H-1,2,4-triazol-3-yl]sulfanyl]acetamide (pH and temperature not specified in the publication); Bacteroides fragilis [Zhang 2014]
- 0.0068 mM for N-(1,3-benzothiazol-2-yl)-2-[[5-(pyridin-4-yl)-1,3,4-thiadiazol-2-yl]sulfanyl]acetamide (pH and temperature not specified in the publication); Aeromonas veronii [Zhang 2014]
- 0.007 mM for N-(1,3-benzothiazol-2-yl)-2-[[5-(2-hydroxyphenyl)-1,3,4-oxadiazol-2-yl]sulfanyl]acetamide (pH and temperature not specified in the publication); Bacteroides fragilis [Zhang 2014]
- 0.0073 mM for 1,10-ophenanthroline; Chryseobacterium indologenes [Perilli 2006]
- 0.008 mM for JDB/LN-1-255 (pH and temperature not specified in the publication, OXA-10 beta-lactamase); Pseudomonas aeruginosa [Drawz 2010]
- 0.0085 mM for N-(1,3-benzothiazol-2-yl)-2-[[5-(pyridin-4-yl)-4H-1,2,4-triazol-3-yl]sulfanyl]acetamide (pH and temperature not specified in the publication); Bacteroides fragilis [Zhang 2014]
- 0.0087 mM for tazobactam (37°C, pH 7.0); Escherichia coli [Doi 2004]
- 0.009 mM for BAL29880 (pH 74, temperature not specified in the publication); Escherichia coli [Papp-Wallace 2014]
- 0.009 mM for Cys-Val-His-Ser-Pro-Asn-Arg-Glu-Cys (30°C, pH 8.0, uncompetitive); Stenotrophomonas maltophilia [Sanschagrin 2005]
- 0.009 mM for N-carbobenzoxy-L-cysteinyl-D-phenylalanine (pH 7.0, 30°C, 1.0 M NaCl, 0.002 mM Zn2+); Bacillus cereus [Bounaga 2001]
- 0.0092 mM for Sulbactam (37°C, pH 7.0); Escherichia coli [Doi 2004]
- 0.01 mM for vanadate/2,3,5,6-tetrahydroxycyclohexa-2,5-diene-1,4-dione complex (pH 7.0, 25°C); Enterobacter cloacae [Adediran 2008]
- 0.0109 mM for vanadate/(3,4-dihydroxyphenyl)methanaminium complex (pH 7.0, 25°C); Enterobacter cloacae [Adediran 2008]
- 0.011 mM for clavulanic acid (pH 7.4, 22°C, wild-type enzyme); plasmid pBC [Papp-Wallace 2010]
- 0.011 mM for N-carbobenzoxy-D-cysteinyl-L-phenylalanine (pH 7.0, 30°C, 1.0 M NaCl, 0.002 mM Zn2+); Bacillus cereus [Bounaga 2001]
- 0.012 mM for 4-chloro-7-(4-methoxyphenyl)-5,6-diphenyl-7H-pyrrolo[2,3-d]pyrimidine (pH 7.0, temperature not specified in the publication); Klebsiella pneumoniae [Mohamed 2011]
- 0.013 mM for 2-picolinic acid (mutant enzyme N116H/N220G, in 20 mM sodium cacodylate buffer, pH 6.5); Aeromonas hydrophila [Horsfall 2007]
- 0.013 mM for clavulanic acid (pH 7.4, 22°C, T237S mutant enzyme); plasmid pBC [Papp-Wallace 2010]
- 0.014 mM for moxalactam; Escherichia coli [Alba 2005]
- 0.0148 mM for nitrocefin (37°C, pH 7.0); Shigella sonnei [Nagano 2009]
- 0.015 mM for 7-(4-methylphenyl)-8,9-diphenyl-7H-pyrrolo[3,2-e][1,2,4]triazolo[4,3-c]pyrimidine-3-thione (pH 7.0, temperature not specified in the publication); Klebsiella pneumoniae [Mohamed 2011]
- 0.015 mM for N-(1,3-benzothiazol-2-yl)-2-[[5-(2-hydroxyphenyl)-1,3,4-oxadiazol-2-yl]sulfanyl]acetamide (pH and temperature not specified in the publication); Aeromonas veronii [Zhang 2014]
- 0.016 mM for Cys-Val-His-Ser-Pro-Asn-Arg-Glu-Cys (30°C, pH 8.0, competitive); Stenotrophomonas maltophilia [Sanschagrin 2005]
- 0.016 mM for vanadate/naphthalene-2,3-diol complex (pH 7.0, 25°C); Escherichia coli [Adediran 2008]
- 0.017 mM for JDB/ASR-II-292 (pH and temperature not specified in the publication, OXA-10 beta-lactamase); Pseudomonas aeruginosa [Drawz 2010]
- 0.017 mM for N-carbobenzoxy-L-cysteinyl-DL-phenylalanine (pH 7.0, 30°C, 1.0 M NaCl, 0.002 mM Zn2+); Bacillus cereus [Bounaga 2001]
- 0.018 mM for N-benzylidene-N'-(7-(4-methylphenyl)-5,6-diphenyl-7Hpyrrolo[2,3-d]pyramidin-4-yl)-hydrazine (pH 7.0, temperature not specified in the publication); Klebsiella pneumoniae [Mohamed 2011]
- 0.019 mM for 4-chloro-7-(4-methylphenyl)-5,6-diphenyl-7H-pyrrolo[2,3-d]pyrimidine (pH 7.0, temperature not specified in the publication); Klebsiella pneumoniae [Mohamed 2011]
- 0.019 mM for clavulanic acid (pH and temperature not specified in the publication, OXA-10 beta-lactamase); Pseudomonas aeruginosa [Drawz 2010]
- 0.0195 mM for ampicillin (37°C, pH 7.0); Shigella sonnei [Nagano 2009]
- 0.02 mM for N-carbobenzoxy-D-cysteine (pH 7.0, 30°C, 1.0 M NaCl, 0.002 mM Zn2+); Bacillus cereus [Bounaga 2001]
- 0.022 mM for tazobactam (pH 7.0, 30°C); Klebsiella pneumoniae [Khan 2014]
- 0.023 mM for Sulbactam (pH 7.0, 30°C); Klebsiella pneumoniae [Khan 2014]
- 0.023 mM for vanadate/3-phenylcatechol complex (most effective, pH 7.0, 25°C); Escherichia coli [Adediran 2008]
- 0.024 mM for sodium benzyl 2-(1',3'-benzothiazol-2'-yl)-2-oxo-ethylphosphonate (pH 7.5, 25°C); Enterobacter cloacae [Perumal 2008]
- 0.027 mM for N-carbobenzoxy-L-cysteinyl-L-phenylalanine (pH 7.0, 30°C, 1.0 M NaCl, 0.002 mM Zn2+); Bacillus cereus [Bounaga 2001]
- 0.028 mM for pyridine-2,4-dicarboxylic acid (mutant enzyme N116H/N220G, in 20 mM sodium cacodylate buffer, pH 6.5); Aeromonas hydrophila [Horsfall 2007]
- 0.029 mM for 2-(7-(4-methoxyphenyl)-5,6-diphenyl-7H-pyrrolo[2,3-d]pyrimidin-4-ylidene)-malononitrile (pH 7.0, temperature not specified in the publication); Klebsiella pneumoniae [Mohamed 2011]
- 0.03 mM for clavulanic acid (pH 7.0, 30°C); Klebsiella pneumoniae [Khan 2014]
- 0.03 mM for tazobactam (pH and temperature not specified in the publication, OXA-10 beta-lactamase); Pseudomonas aeruginosa [Drawz 2010]
- 0.03 mM for vanadate/biphenyl-3,4-diol complex (pH 7.0, 25°C); Escherichia coli [Adediran 2008]
- 0.033 mM for 4-chloro-7-(4-methylphenyl)-5-phenyl-7H-pyrrolo[2,3-d]pyrimidine (pH 7.0, temperature not specified in the publication); Klebsiella pneumoniae [Mohamed 2011]
- 0.0379 mM for cephalothin (37°C, pH 7.0); Shigella sonnei [Nagano 2009]
- 0.042 mM for captopril (pH 7.0, 30°C, 1.0 M NaCl, 0.002 mM Zn2+); Bacillus cereus [Bounaga 2001]
- 0.042 mM for N-carbobenzoxy-L-cysteinyl-glycine (pH 7.0, 30°C, 1.0 M NaCl, 0.002 mM Zn2+); Bacillus cereus [Bounaga 2001]
- 0.042 mM for RRGHYY (pH 7.0); Bacillus anthracis [Huang 2003]
- 0.0438 mM for ZINC01807204 (pH 7.0, 30°C); Klebsiella pneumoniae [Khan 2014]
- 0.045 mM for N-(1,3-benzothiazol-2-yl)-2-[[5-(pyridin-4-yl)-1,3,4-oxadiazol-2-yl]sulfanyl]acetamide (pH and temperature not specified in the publication); Aeromonas veronii [Zhang 2014]
- 0.045 mM for vanadate/(3,4-dihydroxyphenyl)methanaminium complex (pH 7.0, 25°C); Escherichia coli [Adediran 2008]
- 0.046 mM for N-carbobenzoxy-DL-cysteinyl-glycine (pH 7.0, 30°C, 1.0 M NaCl, 0.002 mM Zn2+); Bacillus cereus [Bounaga 2001]
- 0.048 mM for N-carbobenzoxy-L-cysteinyl-DL-valine (pH 7.0, 30°C, 1.0 M NaCl, 0.002 mM Zn2+); Bacillus cereus [Bounaga 2001]
- 0.05 mM for vanadate/2-methoxyphenol complex (pH 7.0, 25°C); Enterobacter cloacae [Adediran 2008]
- 0.052 mM for 2-[[5-(2-hydroxyphenyl)-1,3,4-oxadiazol-2-yl]sulfanyl]-N-phenylacetamide (pH and temperature not specified in the publication); Bacteroides fragilis [Zhang 2014]
- 0.053 mM for tazobactam (pH 7.4, 22°C, T237S mutant enzyme); plasmid pBC [Papp-Wallace 2010]
- 0.055 mM for clavulanic acid (pH 7.4, 22°C, T237A mutant enzyme); plasmid pBC [Papp-Wallace 2010]
- 0.056 mM for N(2-mercaptoethyl)phenylacetamide (pH 7.0, 30°C, 1.0 M NaCl, 0.002 mM Zn2+); Bacillus cereus [Bounaga 2001]
- 0.062 mM for N-carbobenzoxy-L-cysteinyl-DL-alanine (pH 7.0, 30°C, 1.0 M NaCl, 0.002 mM Zn2+); Bacillus cereus [Bounaga 2001]
- 0.062 mM for vanadate/pyrocatechol complex (pH 7.0, 25°C); Escherichia coli [Adediran 2008]
- 0.07 mM for HSAYSDTRRGDYG (pH 7.0); Bacillus anthracis [Huang 2003]
- 0.07 mM for sodium benzyl [2-oxo-2-(2-oxo-2,3-dihydro-1,3-benzoxazol-6-yl)ethyl]phosphonate (pH 7.5, 25°C); Enterobacter cloacae [Perumal 2008]
- 0.072 mM for AAGHYY (pH 7.0); Bacillus anthracis [Huang 2003]
- 0.073 mM for N-carbobenzoxy-L-cysteinyl-DL-serine (pH 7.0, 30°C, 1.0 M NaCl, 0.002 mM Zn2+); Bacillus cereus [Bounaga 2001]
- 0.074 mM for sodium biphenyl-4-ylmethyl [2-(biphenyl-4-yl)-2-oxoethyl]phosphonate (pH 7.5, 25°C); Enterobacter cloacae [Perumal 2008]
- 0.074 mM for tazobactam (pH 7.4, 22°C, wild-type enzyme); plasmid pBC [Papp-Wallace 2010]
- 0.077 mM for phenyl 3-(N-benzyloxycarbonyl)amino-2-oxopropylphosphonate; Escherichia coli [Perumal 2006]
- 0.077 mM for vanadate/naphthalene-2,3-diol complex (pH 7.0, 25°C); Escherichia coli [Adediran 2008]
- 0.079 mM for nitrocefin (pH 7.2, 25°C, recombinant enzyme); Escherichia coli [Makena 2015]
- 0.0806 mM for Imipenem (at 40?C in 50 mM HEPES buffer (pH 6.8)); Klebsiella pneumoniae [Kontou 2007]
- 0.084 mM for N-carbobenzoxy-L-cysteinyl-L-serine (pH 7.0, 30°C, 1.0 M NaCl, 0.002 mM Zn2+); Bacillus cereus [Bounaga 2001]
- 0.086 mM for 3-aminophenyl boronic acid (30°C, pH 7.0, plasmid-encoded, pBC1e, beta-lactamase ACT-1); Escherichia coli [Bauvois 2005]
- 0.088 mM for (RS)-4-(N-benzyloxycarbonyl)amino-3-oxo-2-butylphosphate; Escherichia coli [Perumal 2006]
- 0.095 mM for N-carbobenzoxy-L-cysteinyl-DL-proline (pH 7.0, 30°C, 1.0 M NaCl, 0.002 mM Zn2+); Bacillus cereus [Bounaga 2001]
- 0.097 mM for N-carbobenzoxy-L-cysteine (pH 7.0, 30°C, 1.0 M NaCl, 0.002 mM Zn2+); Bacillus cereus [Bounaga 2001]
- 0.097 mM for Sulbactam (pH 7.4, 22°C, T237S mutant enzyme); plasmid pBC [Papp-Wallace 2010]
- 0.1 mM for 3-(N-benzyloxycarbonyl)amino-2-oxopropylphosphate; Escherichia coli [Perumal 2006]
- 0.1 mM for sodium phenyl [2-(biphenyl-4-yl)-2-oxoethyl]phosphonate (pH 7.5, 25°C); Enterobacter cloacae [Perumal 2008]
- 0.102 mM for nitrocefin (pH 7.2, 25°C, recombinant enzyme); Escherichia coli [Makena 2015]
- 0.103 mM for cefotaxime (37°C, pH 7.0); Shigella sonnei [Nagano 2009]
- 0.104 mM for clavulanic acid (pH and temperature not specified in the publication, OXA-10 beta-lactamase); Pseudomonas aeruginosa [Drawz 2010]
- 0.108 mM for N-phenylacetyl-L-cysteine (pH 7.0, 30°C, 1.0 M NaCl, 0.002 mM Zn2+); Bacillus cereus [Bounaga 2001]
- 0.11 mM for phenyl 3-(N-benzyloxycarbonyl)amino-2-oxopropylphosphate; Escherichia coli [Perumal 2006]
- 0.13 mM for phenyl 3-(N-benzyloxycarbonyl)amino-2-oxopropylphosphate; Escherichia coli [Perumal 2006]
- 0.13 mM for phenyl 3-(N-benzyloxycarbonyl)amino-2-oxopropylphosphonate; Escherichia coli [Perumal 2006]
- 0.136 mM for N-carbobenzoxy-L-cysteinyl-L-leucine (pH 7.0, 30°C, 1.0 M NaCl, 0.002 mM Zn2+); Bacillus cereus [Bounaga 2001]
- 0.136 mM for RRGHYY (pH 7.0); Escherichia coli [Huang 2003]
- 0.139 mM for nitrocefin (pH 7.2, 25°C, recombinant enzyme); Escherichia coli [Makena 2015]
- 0.14 mM for RRGHYY (pH 7.0); Enterobacter cloacae [Huang 2003]
- 0.14 mM for sodium phenyl [2-(biphenyl-4-yl)-2-oxoethyl]phosphonate (pH 7.5, 25°C); Escherichia coli [Perumal 2008]
- 0.14 mM for vanadate/2-(3,4-dihydroxyphenyl)acetate complex (pH 7.0, 25°C); Escherichia coli [Adediran 2008]
- 0.144 mM for phosphate (wild-type value); Serratia marcescens [Yamaguchi 2005]
- 0.146 mM for nitrocefin (pH 7.2, 25°C, recombinant enzyme); Escherichia coli [Makena 2015]
- 0.15 mM for 3-(N-benzyloxycarbonyl)amino-2-oxopropylphenylphosphonate; Escherichia coli [Perumal 2006]
- 0.15 mM for 3-(N-benzyloxycarbonyl)amino-2-oxopropylphosphonate; Escherichia coli [Perumal 2006]
- 0.15 mM for sodium benzyl (2-oxo-2-phenylethyl)phosphonate (pH 7.5, 25°C); Escherichia coli [Perumal 2008]
- 0.16 mM for vanadate/4-nitrobenzene-1,2-diol complex (pH 7.0, 25°C); Escherichia coli [Adediran 2008]
- 0.167 mM for Sulbactam (pH 7.4, 22°C, wild-type enzyme); plasmid pBC [Papp-Wallace 2010]
- 0.17 mM for sodium benzyl 2-(1',3'-benzothiazol-2'-yl)-2-oxo-ethylphosphonate (pH 7.5, 25°C); Escherichia coli [Perumal 2008]
- 0.17 mM for tazobactam (pH and temperature not specified in the publication, OXA-10 beta-lactamase); Pseudomonas aeruginosa [Drawz 2010]
- 0.174 mM for tazobactam (pH 7.4, 22°C, T237A mutant enzyme); plasmid pBC [Papp-Wallace 2010]
- 0.19 mM for 3-(N-benzyloxycarbonyl)amino-2-oxopropylphenylphosphonate; Escherichia coli [Perumal 2006]
- 0.19 mM for sodium benzyl [2-(biphenyl-4-yl)-2-oxoethyl]phosphonate (pH 7.5, 25°C); Enterobacter cloacae [Perumal 2008]
- 0.195 mM for clavulanic acid (pH and temperature not specified in the publication); Acinetobacter sp. [Drawz 2010]
- 0.195 mM for clavulanic acid (pH and temperature not specified in the publication, OXA-1 beta-lactamase); plasmid RGN238 [Drawz 2010]
- 0.2 mM for (RS)-4-(N-benzyloxycarbonyl)amino-3-oxo-2-butylphosphate; Escherichia coli [Perumal 2006]
- 0.2 mM for sodium biphenyl-4-ylmethyl (2-oxo-2-phenylethyl)phosphonate (pH 7.5, 25°C); Escherichia coli [Perumal 2008]
- 0.2 mM for sodium biphenyl-4-ylmethyl [2-(biphenyl-4-yl)-2-oxoethyl]phosphonate (pH 7.5, 25°C); Escherichia coli [Perumal 2008]
- 0.2 mM for sodium phenyl (2-oxo-2-phenylethyl)phosphonate (pH 7.5, 25°C); Enterobacter cloacae [Perumal 2008]
- 0.2 mM for vanadate/3,4-dihydroxybenzoate complex (pH 7.0, 25°C); Escherichia coli [Adediran 2008]
- 0.22 mM for vanadate/phenol complex (pH 7.0, 25°C); Enterobacter cloacae [Adediran 2008]
- 0.23 mM for bulgecin A (25°C, pH 7.0); Bacillus cereus [Simm 2005]
- 0.23 mM for sodium benzyl [2-(biphenyl-4-yl)-2-oxoethyl]phosphonate (pH 7.5, 25°C); Escherichia coli [Perumal 2008]
- 0.24 mM for methyl 3-(N-benzyloxycarbonyl)amino-2-oxo-1-propylphosphate; Escherichia coli [Perumal 2006]
- 0.254 mM for HSAYSDTRRGDYG (pH 7.0); Enterobacter cloacae [Huang 2003]
- 0.26 mM for sodium benzyl [2-(biphenyl-4-yl)-2-hydroxyethyl]phosphonate (pH 7.5, 25°C); Enterobacter cloacae [Perumal 2008]
- 0.27 mM for sodium benzyl [2-oxo-2-(2-oxo-2,3-dihydro-1,3-benzoxazol-6-yl)ethyl]phosphonate (pH 7.5, 25°C); Escherichia coli [Perumal 2008]
- 0.298 mM for HSAYSDTRRGDYG (pH 7.0); Escherichia coli [Huang 2003]
- 0.3 mM for (R)-3-(N-benzyloxycarbonylamino)-2-oxo-butylphosphate; Escherichia coli [Perumal 2006]
- 0.3 mM for sodium benzyl [2-(biphenyl-4-yl)-2-hydroxyethyl]phosphonate (pH 7.5, 25°C); Escherichia coli [Perumal 2008]
- 0.32 mM for clavulanic acid (37°C, pH 7.0); Escherichia coli [Doi 2004]

References:
[Bell 2002] Bell, J.H.; Pratt, R.F. Mechanism of inhibition of the beta-lactamase of Enterobacter cloacae P99 by 1:1 complexes of vanadate with hydroxamic acids (2002), Biochemistry, 41, 4329-4338.
[Kumar 2004] Kumar, S.; Adediran, S.A.; Nukaga, M.; Pratt, R.F. Kinetics of turnover of cefotaxime by the Enterobacter cloacae P99 and GCl beta-lactamases: two free enzyme forms of the P99 beta-lactamase detected by a combination of pre- and post-steady state kinetics (2004), Biochemistry, 43, 2664-2672.
[Bounaga 2001] Bounaga, S.; Galleni, M.; Laws, A.P.; Page, M.I. Cysteinyl peptide inhibitors of Bacillus cereus zinc beta-lactamase (2001), Bioorg. Med. Chem., 9, 503-510.
[Zhang 2004] Zhang, Z.; Palzkill, T. Dissecting the protein-protein interface between beta-lactamase inhibitory protein and class A beta-lactamases (2004), J. Biol. Chem., 279, 42860-42866.
[Huang 2003] Huang, W.; Beharry, Z.; Zhang, Z.; Palzkill, T. A broad-spectrum peptide inhibitor of beta-lactamase identified using phage display and peptide arrays (2003), Protein Eng., 16, 853-860.
[Doi 2004] Doi, Y.; Wachino, J.; Ishiguro, M.; Kurokawa, H.; Yamane, K.; Shibata, N.; Shibayama, K.; Yokoyama, K.; Kato, H.; Yagi, T.; Arakawa, Y. Inhibitor-sensitive AmpC beta-lactamase variant produced by an Escherichia coli clinical isolate resistant to oxyiminocephalosporins and cephamycins (2004), Antimicrob. Agents Chemother., 48, 2652-2658.
[Bauvois 2005] Bauvois, C.; Ibuka, A.S.; Celso, A.; Alba, J.; Ishii, Y.; Frere, J.M.; Galleni, M. Kinetic properties of four plasmid-mediated AmpC beta-lactamases (2005), Antimicrob. Agents Chemother., 49, 4240-4246.
[Alba 2005] Alba, J.; Ishii, Y.; Thomson, K.; Moland, E.S.; Yamaguchi, K. Kinetics study of KPC-3, a plasmid-encoded class A carbapenem-hydrolyzing beta-lactamase (2005), Antimicrob. Agents Chemother., 49, 4760-4762.
[Wang 2006] Wang, F.; Cassidy, C.; Sacchettini, J.C. Crystal structure and activity studies of the Mycobacterium tuberculosis beta-lactamase reveal its critical role in resistance to beta-lactam antibiotics (2006), Antimicrob. Agents Chemother., 50, 2762-2771.
[Simm 2005] Simm, A.M.; Loveridge, E.J.; Crosby, J.; Avison, M.B.; Walsh, T.R.; Bennett, P.M. Bulgecin A: a novel inhibitor of binuclear metallo-beta-lactamases (2005), Biochem. J., 387, 585-590.
[Badarau 2005] Badarau, A.; Llinas, A.; Laws, A.P.; Damblon, C.; Page, M.I. Inhibitors of metallo-beta-lactamase generated from beta-lactam antibiotics (2005), Biochemistry, 44, 8578-8589.
[Sanschagrin 2005] Sanschagrin, F.; Levesque, R.C. A specific peptide inhibitor of the class B metallo-beta-lactamase L-1 from Stenotrophomonas maltophilia identified using phage display (2005), J. Antimicrob. Chemother., 55, 252-255.
[Yamaguchi 2005] Yamaguchi, Y.; Kuroki, T.; Yasuzawa, H.; Higashi, T.; Jin, W.; Kawanami, A.; Yamagata, Y.; Arakawa, Y.; Goto, M.; Kurosaki, H. Probing the role of Asp-120(81) of metallo-beta-lactamase (IMP-1) by site-directed mutagenesis, kinetic studies, and X-ray crystallography (2005), J. Biol. Chem., 280, 20824-20832.
[Perumal 2006] Perumal, S.K.; Pratt, R.F. Synthesis and evaluation of ketophosph(on)ates as beta-lactamase inhibitors (2006), J. Org. Chem., 71, 4778-4785.
[Horsfall 2007] Horsfall, L.E.; Garau, G.; Lienard, B.M.; Dideberg, O.; Schofield, C.J.; Frere, J.M.; Galleni, M. Competitive inhibitors of the CphA metallo-beta-lactamase from Aeromonas hydrophila (2007), Antimicrob. Agents Chemother., 51, 2136-2142.
[Perilli 2006] Perilli, M.; Caporale, B.; Celenza, G.; Pellegrini, C.; Docquier, J.D.; Mezzatesta, M.; Rossolini, G.M.; Stefani, S.; Amicosante, G. Identification and characterization of a new metallo-beta-lactamase, IND-5, from a clinical isolate of Chryseobacterium indologenes (2006), Antimicrob. Agents Chemother., 51, 2988-2990.
[Kontou 2007] Kontou, M.; Pournaras, S.; Kristo, I.; Ikonomidis, A.; Maniatis, A.N.; Stathopoulos, C. Molecular cloning and biochemical characterization of VIM-12, a novel hybrid VIM-1/VIM-2 metallo-beta-lactamase from a Klebsiella pneumoniae clinical isolate, reveal atypical substrate specificity (2007), Biochemistry, 46, 13170-13178.
[Lienard 2007] Lienard, B.M.; Horsfall, L.E.; Galleni, M.; Frere, J.M.; Schofield, C.J. Inhibitors of the FEZ-1 metallo-beta-lactamase (2007), Bioorg. Med. Chem. Lett., 17, 964-968.
[Kurosaki 2006] Kurosaki, H.; Yamaquchi, Y.; Yasuzawa, H.; Jin, W.; Yamagata, Y.; Arakawa, Y. Probing, inhibition, and crystallographic characterization of metallo-beta -lactamase (IMP-1) with fluorescent agents containing dansyl and thiol groups (2006), ChemMedChem, 1, 969-972.
[Yamaguchi 2007] Yamaguchi, Y.; Jin, W.; Matsunaga, K.; Ikemizu, S.; Yamagata, Y.; Wachino, J.; Shibata, N.; Arakawa, Y.; Kurosaki, H. Crystallographic investigation of the inhibition mode of a VIM-2 metallo-beta-lactamase from Pseudomonas aeruginosa by a mercaptocarboxylate inhibitor (2007), J. Med. Chem., 50, 6647-6653.
[Perilli 2008] Perilli, M.; Celenza, G.; De Santis, F.; Pellegrini, C.; Forcella, C.; Rossolini, G.M.; Stefani, S.; Amicosante, G. E240V substitution increases catalytic efficiency toward ceftazidime in a new natural TEM-type extended-spectrum beta -lactamase, TEM-149, from Enterobacter aerogenes and Serratia marcescens clinical isolates (2008), Antimicrob. Agents Chemother., 52, 915-919.
[Nagano 2009] Nagano, Y.; Nagano, N.; Wachino, J.; Ishikawa, K.; Arakawa, Y. Novel chimeric beta -lactamase CTX-M-64, a hybrid of CTX-M-15-like and CTX-M-14 beta -lactamases, found in a Shigella sonnei strain resistant to various oxyimino-cephalosporins, including ceftazidime (2009), Antimicrob. Agents Chemother., 53, 69-74.
[Adediran 2008] Adediran, S.A.; Pratt, R.F. Inhibition of serine beta -lactamases by vanadate-catechol complexes (2008), Biochemistry, 47, 9467-9474.
[Perumal 2008] Perumal, S.K.; Adediran, S.A.; Pratt, R.F. beta -Ketophosphonates as beta -lactamase inhibitors: Intramolecular cooperativity between the hydrophobic subsites of a class D beta -lactamase (2008), Bioorg. Med. Chem., 16, 6987-6994.
[Drawz 2010] Drawz, S.M.; Bethel, C.R.; Doppalapudi, V.R.; Sheri, A.; Pagadala, S.R.; Hujer, A.M.; Skalweit, M.J.; Anderson, V.E.; Chen, S.G.; Buynak, J.D.; Bonomo, R.A. Penicillin sulfone inhibitors of class D beta-lactamases (2010), Antimicrob. Agents Chemother., 54, 1414-1424.
[Papp-Wallace 2010] Papp-Wallace, K.M.; Taracila, M.; Hornick, J.M.; Hujer, A.M.; Hujer, K.M.; Distler, A.M.; Endimiani, A.; Bonomo, R.A. Substrate selectivity and a novel role in inhibitor discrimination by residue 237 in the KPC-2 beta-lactamase (2010), Antimicrob. Agents Chemother., 54, 2867-2877.
[Mohamed 2011] Mohamed, M.S.; Hussein, W.M.; McGeary, R.P.; Vella, P.; Schenk, G.; Abd El-Hameed, R.H. Synthesis and kinetic testing of new inhibitors for a metallo-beta-lactamase from Klebsiella pneumonia and Pseudomonas aeruginosa (2011), Eur. J. Med. Chem., 46, 6075-6082.
[Eidam 2010] Eidam, O.; Romagnoli, C.; Caselli, E.; Babaoglu, K.; Pohlhaus, D.T.; Karpiak, J.; Bonnet, R.; Shoichet, B.K.; Prati, F. Design, synthesis, crystal structures, and antimicrobial activity of sulfonamide boronic acids as beta-lactamase inhibitors (2010), J. Med. Chem., 53, 7852-7863.
[Xu 2012] Xu, H.; Hazra, S.; Blanchard, J.S. NXL104 irreversibly inhibits the beta-lactamase from Mycobacterium tuberculosis (2012), Biochemistry, 51, 4551-4557.
[Zhang 2014] Zhang, Y.L.; Yang, K.W.; Zhou, Y.J.; LaCuran, A.E.; Oelschlaeger, P.; Crowder, M.W. Diaryl-substituted azolylthioacetamides: Inhibitor discovery of New Delhi metallo-beta-lactamase-1 (NDM-1) (2014), ChemMedChem, 9, 2445-2448.
[Papp-Wallace 2014] Papp-Wallace, K.M.; Mallo, S.; Bethel, C.R.; Taracila, M.A.; Hujer, A.M.; Fernandez, A.; Gatta, J.A.; Smith, K.M.; Xu, Y.; Page, M.G.; Desarbre, E.; Bou, G.; Bonomo, R.A. A kinetic analysis of the inhibition of FOX-4 beta-lactamase, a plasmid-mediated AmpC cephalosporinase, by monocyclic beta-lactams and carbapenems (2014), J. Antimicrob. Chemother., 69, 682-690.
[Dubee 2015] Dubee, V.; Bernut, A.; Cortes, M.; Lesne, T.; Dorchene, D.; Lefebvre, A.L.; Hugonnet, J.E.; Gutmann, L.; Mainardi, J.L.; Herrmann, J.L.; Gaillard, J.L.; Kremer, L.; Arthur, M. beta-Lactamase inhibition by avibactam in Mycobacterium abscessus (2015), J. Antimicrob. Chemother., 70, 1051-1058.
[Makena 2015] Makena, A.; Brem, J.; Pfeffer, I.; Geffen, R.E.; Wilkins, S.E.; Tarhonskaya, H.; Flashman, E.; Phee, L.M.; Wareham, D.W.; Schofield, C.J. Biochemical characterization of New Delhi metallo-beta-lactamase variants reveals differences in protein stability (2015), J. Antimicrob. Chemother., 70, 463-469.
[Che 2014] Che, T.; Bethel, C.R.; Pusztai-Carey, M.; Bonomo, R.A.; Carey, P.R. The different inhibition mechanisms of OXA-1 and OXA-24 beta-lactamases are determined by the stability of active site carboxylated lysine (2014), J. Biol. Chem., 289, 6152-6164.
[Khan 2014] Khan, A.; Faheem, M.; Danishuddin, M.; Khan, A.U. Evaluation of inhibitory action of novel non beta-lactam inhibitor against Klebsiella pneumoniae carbapenemase (KPC-2) (2014), PLoS ONE, 9, e108246.